Ortholog: 4-hydroxyphenylalkanoate adenylyltransferase
KEGG ortholog K21059
Symbol: fadD29
EC: 6.2.1.51

Reactions catalysed
ATP + 17-(4-Hydroxyphenyl)heptadecanoate <=> Diphosphate + 17-(4-Hydroxyphenyl)heptadecanoyl adenylate (R11537)
ATP + 19-(4-Hydroxyphenyl)nonadecanoate <=> Diphosphate + 19-(4-Hydroxyphenyl)nonadecanoyl adenylate (R11538)
ATP + 17-(4-Hydroxyphenyl)heptadecanoate + Acyl-carrier protein <=> AMP + Diphosphate + 17-(4-Hydroxyphenyl)heptadecanoyl-[acp] (R11922)
17-(4-Hydroxyphenyl)heptadecanoyl adenylate + Acyl-carrier protein <=> AMP + 17-(4-Hydroxyphenyl)heptadecanoyl-[acp] (R11923)
ATP + 19-(4-Hydroxyphenyl)nonadecanoate + Acyl-carrier protein <=> AMP + Diphosphate + 19-(4-Hydroxyphenyl)nonadecanoyl-[acp] (R11924)
19-(4-Hydroxyphenyl)nonadecanoyl adenylate + Acyl-carrier protein <=> AMP + 19-(4-Hydroxyphenyl)nonadecanoyl-[acp] (R11925)

Functional classification
KEGG Orthology (KO) > Brite Hierarchies > Protein families: metabolism > Lipid biosynthesis proteins
Enzymes > 6. Ligases > 6.2  Forming carbon-sulfur bonds > 6.2.1  Acid-thiol ligases > 6.2.1.51  4-hydroxyphenylalkanoate adenylyltransferase FadD29
Lipid biosynthesis proteins > Acyl-AMP ligase > Fatty acyl-AMP ligase (FAAL)

Genes in model organisms
Mycobacterium tuberculosis H37Rv: fadD29

Cross-references
COG: COG0318

References
Simeone R et al. Delineation of the roles of FadD22, FadD26 and FadD29 in the biosynthesis of phthiocerol dimycocerosates and related compounds in Mycobacterium tuberculosis. FEBS J 277:2715-25 (2010) doi:10.1111/j.1742-464X.2010.07688.x
